Relations of Homo sapiens MTND1P23 in Comparative Toxicogenomics Database, through Pathway Commons

MTND1P23 is affected by niclosamide [PMID 36318118].